Organism: Homo sapiens
Source: CORUM
Cell line: in vitro
Purification: isothermal titration calorimetry; molecular sieving
Reference: PMID 17283070

Subunits (3):
- SKI (SKI proto-oncogene): Ski oncogene; 2 copies
- SMAD2 (SMAD family member 2): Mothers against decapentaplegic homolog 2; 2 copies
- SMAD4 (SMAD family member 4): Mothers against decapentaplegic homolog 4; 1 copies

Complex: SKI-SMAD2-SMAD4 heteropentamer
The results suggest that Ski negatively regulates TGF-beta signaling by replacing CBP in R-Smad complexes.
Synonyms: SKI-SMAD2-SMAD4 pentameric complex
Functions: regulation of DNA-templated transcription; transforming growth factor beta receptor signaling pathway; regulation of RNA biosynthetic process
